Organism: Ralstonia sp

Member: Naphthalene 1,2-dioxygenase/salicylate 5-hydroxylase systems, ferredoxin--NAD(P)(+), reductase component, gene nagAa, UniProt O52378, EC 1.18.1.7
  2 reduced [2Fe-2S]-[ferredoxin] + NAD(+) + H(+) = 2 oxidized [2Fe-2S]-[ferredoxin] + NADH [RHEA:16521] PMID:11872705
  2 reduced [2Fe-2S]-[ferredoxin] + NADP(+) + H(+) = 2 oxidized [2Fe-2S]-[ferredoxin] + NADPH [RHEA:20125] PMID:11872705
  Cofactors: [2Fe-2S] cluster, FAD
  Function: Component of two multicomponent enzyme systems which are involved in the catabolism of naphthalene (PubMed:11872705, PubMed:9573207). Plays a role as an electron transfer component for both salicylate 5-hydroxylase (S5H) and naphthalene 1,2-dioxygenase (NDO) systems, by transferring electrons from NAD(P)H to the oxygenase component via the ferredoxin NagAb (PubMed:11872705, PubMed:9573207). The electron transport chain from the two systems can use both NADH and NADPH as electron donors at approximately similar rates (PubMed:11872705).
  Evidence for the pathway: experimental (PMID:11872705, PMID:9573207)
Member: Naphthalene 1,2-dioxygenase/salicylate 5-hydroxylase systems, ferredoxin component, gene nagAb, UniProt O52381
  Cofactors: [2Fe-2S] cluster
  Function: Component of two multicomponent enzyme systems which are involved in the catabolism of naphthalene (PubMed:11872705, PubMed:9573207). Plays a role as an electron transfer component for both salicylate 5-hydroxylase (S5H) and naphthalene 1,2-dioxygenase (NDO) systems, by transferring electrons to the oxygenase components (PubMed:11872705, PubMed:9573207).
  Evidence for the pathway: experimental (PMID:11872705, PMID:9573207)
Member: Naphthalene 1,2-dioxygenase system, large oxygenase component, gene nagAc, UniProt O52382, EC 1.14.12.12
  naphthalene + NADH + O2 + H(+) = (1R,2S)-1,2-dihydronaphthalene-1,2-diol + NAD(+) [RHEA:19173] PMID:11872705
  Cofactors: [2Fe-2S] cluster, Fe(2+)
  Function: Component of the naphthalene dioxygenase (NDO) multicomponent enzyme system which catalyzes the incorporation of both atoms of molecular oxygen into naphthalene to form cis-(1R,2S)-dihydroxy-1,2-dihydronaphthalene (PubMed:11872705, PubMed:9573207). The alpha subunit has a catalytic role in the holoenzyme. Also able to use styrene as substrate (PubMed:11872705).
  Evidence for the pathway: curator inference (PMID:11872705)
Member: Naphthalene 1,2-dioxygenase system, small oxygenase component, gene nagAd, UniProt O52383
  Function: Component of the naphthalene dioxygenase (NDO) multicomponent enzyme system which catalyzes the incorporation of both atoms of molecular oxygen into naphthalene to form cis-(1R,2S)-dihydroxy-1,2-dihydronaphthalene (PubMed:11872705, PubMed:9573207). Also able to use styrene as substrate (PubMed:11872705). The beta subunit seems to have a structural role in the holoenzyme.
  Evidence for the pathway: curator inference (PMID:11872705)
Member: 1,2-dihydroxy-1,2-dihydronaphthalene dehydrogenase, gene nagB, UniProt O52384, EC 1.3.1.29
  (1R,2S)-1,2-dihydronaphthalene-1,2-diol + NAD(+) = naphthalene-1,2-diol + NADH + H(+) [RHEA:11832]
  Function: Catalyzes the oxidation of naphthalene dihydrodiol into 1,2-dihydroxynaphthalene.
  Evidence for the pathway: experimental (PMID:9573207)
Member: Salicylate 5-hydroxylase, large oxygenase component, gene nagG, UniProt O52379, EC 1.14.13.172
  salicylate + NADH + O2 + H(+) = 2,5-dihydroxybenzoate + NAD(+) + H2O [RHEA:35307] PMID:11872705
  Cofactors: Fe cation, [2Fe-2S] cluster
  Function: Oxygenase component of the salicylate 5-hydroxylase (S5H) multicomponent enzyme system which catalyzes the 5-hydroxylation of salicylate to gentisate. Active only on substrates with a ring-substituted carboxylate group with an adjacent hydroxyl group. Primarily active against salicylate and substituted salicylates, but not against 2-hydroxycinnamate, 3-hydroxycinnamate, 2-hydroxyphenylacetate, 3-hydroxyphenylacetate, 2-hydroxybenzophenone, 1-hydroxy-2-naphthoate, 4-methoxysalicylate or 2-hydroxyacetophenone.
  Evidence for the pathway: experimental (PMID:11872705, PMID:9573207)
Member: Salicylate 5-hydroxylase, small oxygenase component, gene nagH, UniProt O52380, EC 1.14.13.172
  salicylate + NADH + O2 + H(+) = 2,5-dihydroxybenzoate + NAD(+) + H2O [RHEA:35307] PMID:11872705
  Function: Oxygenase component of the salicylate 5-hydroxylase (S5H) multicomponent enzyme system which catalyzes the 5-hydroxylation of salicylate to gentisate. Active only on substrates with a ring-substituted carboxylate group with an adjacent hydroxyl group. Primarily active against salicylate and substituted salicylates, but not against 2-hydroxycinnamate, 3-hydroxycinnamate, 2-hydroxyphenylacetate, 3-hydroxyphenylacetate, 2-hydroxybenzophenone, 1-hydroxy-2-naphthoate, 4-methoxysalicylate or 2-hydroxyacetophenone.
  Evidence for the pathway: experimental (PMID:11872705, PMID:9573207)
Member: Gentisate 1,2-dioxygenase, gene nagI, UniProt O86041, EC 1.13.11.4
  2,5-dihydroxybenzoate + O2 = 3-maleylpyruvate + H(+) [RHEA:18237] PMID:11133965
  Evidence for the pathway: experimental (PMID:11133965)
Member: Fumarylpyruvate hydrolase, gene nagK, UniProt O86042, EC 3.7.1.20
  3-fumarylpyruvate + H2O = fumarate + pyruvate + H(+) [RHEA:26168] PMID:11133965
  Cofactors: Mg(2+), Mn(2+)
  Evidence for the pathway: experimental (PMID:11133965)
Member: Maleylpyruvate isomerase, gene nagL, UniProt O86043, EC 5.2.1.4
  3-maleylpyruvate = 3-fumarylpyruvate [RHEA:17393] PMID:11133965
  Cofactors: glutathione
  Evidence for the pathway: experimental (PMID:11133965)

Pathway: naphthalene degradation (aromatic compound metabolism) in Ralstonia sp.
